MNXR133916: nitrile hydratase

Reaction: methylacrylonitrile + H2O = 2-methylacrylamide
Mass and charge balanced.
Compounds:
- methylacrylonitrile (MNXM168325; chebi:229308), C4H5N, charge 0, SMILES C=C(C)C#N
- H2O (WATER; mnx:WATER), H2O, charge 0, SMILES [H]O[H]
- 2-methylacrylamide (MNXM61589; chebi:51759), C4H7NO, charge 0, SMILES C=C(C)C(N)=O
EC numbers: 4.2.1.84 (nitrile hydratase)

The same reaction in each source database:
- SABIO-RK 9691: H2O + Methacrylonitrile = Methacrylamide
